EC 2.1.1.267: flavonoid 3',5'-methyltransferase (BRENDA) (part 2 of 2)
Reaction: S-adenosyl-L-methionine + a 3'-hydroxyflavonoid = S-adenosyl-L-homocysteine + a 3'-methoxyflavonoid

Lee, D.; Park, H.L.; Lee, S.W.; Bhoo, S.H.; Cho, M.H. Biotechnological production of dimethoxyflavonoids using a fusion flavonoid O-methyltransferase possessing both 3- and 7-O-methyltransferase activities (2017), J. Nat. Prod., 80, 1467-1474 .
Organisms: Solanum lycopersicum
Protein: LOC101256438 (K4D2J5)
Natural substrates and products: S-adenosyl-L-methionine + a 3'-hydroxyflavonoid -> S-adenosyl-L-homocysteine + a 3'-methoxyflavonoid
Cofactors: S-adenosyl-L-methionine
Variants: construction of a multifunctional flavonoid O-methyltransferase fusing tomato 3'-O-methyltransferase OMT3 and Oryza sativa naringenin 7-O-methyltransferase NOMT. The OMT3/NOMT fusion enzyme possesses both 3'- and 7-OMT activities to diverse flavonoid substrates, which are comparable to those of individual OMT3 and NOMT. The OMT3/OsNOMT enzyme also shows 3'- and 7-OMT activity for 7- or 3'-O-methylflavonoids, respectively. The biotransformation of the flavonoids quercetin, luteolin, eriodictyol, and taxifolin using OMT3/NOMT-transformed Escherichia coli generates corresponding di-O-methylflavonoids, rhamnazin, velutin, 3',7-di-O-methyleriodictyol, and 3',7-di-Omethyltaxifolin, respectively; generation of a multifunctional FOMT fusing a 3'-OMT (SlOMT3, EC 2.1.1.267) and a 7-OMT (OsNOMT, EC 2.1.1.82). The SlOMT3/OsNOMT fusion enzyme possesses both 3'- and 7-OMT activities to diverse flavonoid substrates, which are comparable to those of individual SlOMT3 and OsNOMT. The SlOMT3/OsNOMT enzyme also shows 3'- and 7-OMT activity for 7- or 3'-O-methylflavonoids, respectively, suggesting that the fusion enzyme can sequentially methylate flavonoids into di-O-methylflavonoids. The biotransformation of the flavonoids quercetin, luteolin, eriodictyol, and taxifolin using SlOMT3/OsNOMT-transformed Escherichia coli generated corresponding di-O-methylflavonoids, rhamnazin, velutin, 3',7-di-O-methyleriodictyol, and 3',7-di-O-methyltaxifolin, respectively. These results indicate that dimethoxyflavonoids may be efficiently produced from non-methylated flavonoid precursors through a one-step biotransformation using the engineered Escherichia coli harboring the SlOMT3/OsNOMT fusion gene
Cloning: recombinant expression of wild-type anchimeric mutant enzymes in Escherichia coli
Names used: 3'-OMT; flavonoid O-methyltransferase; SlOMT3

Nakamura, N.; Katsumoto, Y.; Brugliera, F.; Demelis, L.; Nakajima, D.; Suzuki, H.; Tanaka, Y. Flower color modification in Rosa hybrida by expressing the S-adenosylmethionine anthocyanin 3',5'-O-methyltransferase gene from Torenia hybrida (2015), Plant Biotechnol., 32, 109-117 .
Organisms: Torenia hybrid cultivar
Protein: A0A090BN67 (cv. Summerwave Blue)
Substrates and products: S-adenosyl-L-methionine + cyanidin 3,5-O-diglucoside -> S-adenosyl-L-homocysteine + peonidin 3,5-O-diglucoside; S-adenosyl-L-methionine + cyanidin 3-O-glucoside -> S-adenosyl-L-homocysteine + peonidin 3-O-glucoside; S-adenosyl-L-methionine + cyanidin 3-O-glucoside-5-O-coumaroylglucoside -> S-adenosyl-L-homocysteine + peonidin 3-O-glucoside-5-O-coumaroylglucoside; S-adenosyl-L-methionine + delphinidin 3,5-O-diglucoside -> S-adenosyl-L-homocysteine + petunidin 3,5-O-diglucoside; S-adenosyl-L-methionine + delphinidin 3-O-glucoside -> S-adenosyl-L-homocysteine + petunidin 3-O-glucoside; S-adenosyl-L-methionine + delphinidin 3-O-glucoside-5-O-coumaroylglucoside -> S-adenosyl-L-homocysteine + petunidin 3-O-glucoside-5-O-coumaroylglucoside; S-adenosyl-L-methionine + petunidin 3,5-O-diglucoside -> S-adenosyl-L-homocysteine + malvidin 3,5-O-diglucoside; S-adenosyl-L-methionine + petunidin 3-O-glucoside -> S-adenosyl-L-homocysteine + malvidin 3-O-glucoside; S-adenosyl-L-methionine + petunidin 3-O-glucoside-5-O-coumaroylglucoside -> S-adenosyl-L-homocysteine + malvidin 3-O-glucoside-5-O-coumaroylglucoside
Cofactors: S-adenosyl-L-methionine
KM: 0.0659 mM for cyanidin 3-O-glucoside (pH 7.5, 37°C, recombinant enzyme); 0.089 mM for delphinidin 3,5-O-diglucoside (pH 7.5, 37°C, recombinant enzyme); 0.103 mM for delphinidin 3-O-glucoside (pH 7.5, 37°C, recombinant enzyme); 0.123 mM for cyanidin 3,5-O-diglucoside (pH 7.5, 37°C, recombinant enzyme)
Function: evolution (the torenia A3'5'OMT shares 52-72% amino acid sequence identity with other AOMTs and belongs to the group A1 methyltransferase family that also includes caffeoyl CoA O-methyltransferase); metabolism (partial overview over the anthocyanin biosynthetic pathway of Torenia hybrida); anthocyanidin analysis in Nierembergia petals expressing the Torenia A3'5'OMT gene, overview
Source tissue: flower; petal
Variants: flower color modification in Rosa hybrida by expressing the S-adenosylmethionine: anthocyanin 3',5'-O-methyltransferase gene from Torenia hybrida, phenotypes of T-DNA insertion transgenic plants, overview
pH optimum: 7.5 (assay at)
Temperature optimum: 37 °C (assay at)
Cloning: gene AOMT, cloned from a cDNA library derived from Torenia hybrida petals that mainly accumulated malvidin type anthocyanins using the petunia A3'OMT cDNA as a probe, phylogenetic analysis and tree. Functional recombinant expression in Nierembergia sp. NB18, the petals of which naturally accumulate anthocyanins derived from delphinidin. The resultant transgenic petals produce methylated anthocyanins, based on malvidin and petunidin, in addition to delphinidin. Transgenic rose petals of Rosa hybrida cv. WKS124 expressing both a pansy flavonoid 3',5'-hydroxylase (F3'5'H) and the Torenia A3'5'OMT genes accumulated methylated anthocyanins based upon malvidin, petunidin, and peonidin, which comprise up to 88% of the total anthocyanidins, and their magenta color is more brilliant than that of the petals that accumulate delphinidin type anthocyanins by expressing the F3'5'H gene alone. Agrobacterium tumefaciens strain AGL0 transfection method. Recombinant expression of His-tagged enzyme in Escherichia coli
Purification: recombinant His-tagged enzyme from Escherichia coli by nickel affinity chromatography
Names used: A3'5'OMT; AOMT; S-adenosylmethionine: anthocyanin 3'5'-methyltransferase (UniProt); ThAOMT; TMT5

Okitsu, N.; Mizuno, T.; Matsui, K.; Choi, S.H.; Tanaka, Y. Molecular cloning of flavonoid biosynthetic genes and biochemical characterization of anthocyanin O-methyltransferase of Nemophila menziesii Hook. and Arn (2018), Plant Biotechnol., 35, 9-16 .
Organisms: Nemophila menziesii
Protein: A0A292GLW9
Natural substrates and products: S-adenosyl-L-methionine + 3'-methoxydelphinidin 3-O-glucoside -> S-adenosyl-L-homocysteine + 3',5'-dimethoxydelphinidin 3-O-glucoside (very low activity, with delphinidin 3-O-glucoside as substrate, NmAMT6 almost exclusively yields petunidin 3-O-glucoside rather than malvidin 3-O-glucoside. This specificity is consistent with the anthocyanin composition of Nemophila petals); S-adenosyl-L-methionine + delphinidin 3-O-glucoside -> S-adenosyl-L-homocysteine + 3'-methoxydelphinidin 3-O-glucoside; S-adenosyl-L-methionine + delphinidin 3-O-glucoside -> S-adenosyl-L-homocysteine + 3'-methoxydelphinidin 3-O-glucoside (with delphinidin 3-O-glucoside as substrate, NmAMT6 almost exclusively yields petunidin 3-O-glucoside rather than malvidin 3-O-glucoside. This specificity is consistent with the anthocyanin composition of Nemophila petals)
Substrates and products: substrate specificity, overview
Cofactors: S-adenosyl-L-methionine
Function: metabolism (spatiotemporal transcriptome analysis indicates that genes involved in the early part of the flavonoid biosynthetic pathway are strongly expressed during early-petal development and that those in the late part at late-flower opening stages, but they are rarely expressed in leaves); physiological function (the enzyme is involved in biosynthesis of the blue flower color of Nemophila menziesii, which is derived from a metalloanthocyanin, nemophilin. Nemophilin comprises petunidin-3-O-[6-O-(trans-4-coumaroyl)-beta-glucoside]-5-O-[6-O-(malonyl)-beta-glucoside], apigenin-7-O-beta-glucoside-4'-O-(6-O-malonyl)-beta-glucoside, and Mg2+ and Fe3+ ions)
Source tissue: flower (developmental flavonoid analysis of Nemophila menziesii flowers, overview); leaf; petal
Cloning: gene NmAMT6, phylogenetic tree, functional recombinant expression in Escherichia coli
Names used: anthocyanin methyltransferase (UniProt); anthocyanin O-methyltransferase; NmAMT6

Wu, X.; Yuwen, M.; Pu, Z.; Zhao, Z.; Yu, H.; Zha, J. Engineering of flavonoid 3-O-methyltransferase for improved biosynthesis of chrysoeriol in Escherichia coli (2023), Appl. Microbiol. Biotechnol., 107, 1663-1672.
Organisms: synthetic construct
Protein: yjbL (P32693)
Substrates and products: S-adenosyl-L-methionine + luteolin -> S-adenosyl-L-homocysteine + chrysoeriol
Cofactors: S-adenosyl-L-methionine
KM: 0.00358 mM for S-adenosyl-L-methionine (mutant enzyme W284A, at pH 8.0 and 37°C); 0.00413 mM for luteolin (mutant enzyme W284A, at pH 8.0 and 37°C); 0.02077 mM for luteolin (mutant enzyme L34Q, at pH 8.0 and 37°C); 0.02136 mM for S-adenosyl-L-methionine (mutant enzyme L34Q, at pH 8.0 and 37°C); 0.0277 mM for luteolin (wild type enzyme, at pH 8.0 and 37°C); 0.03541 mM for S-adenosyl-L-methionine (wild type enzyme, at pH 8.0 and 37°C)
kcat: 0.07 s-1 for luteolin (mutant enzyme W284A, at pH 8.0 and 37°C); 0.07 s-1 for S-adenosyl-L-methionine (mutant enzyme W284A, at pH 8.0 and 37°C); 0.25 s-1 for S-adenosyl-L-methionine (mutant enzyme L34Q, at pH 8.0 and 37°C); 0.27 s-1 for luteolin (mutant enzyme L34Q, at pH 8.0 and 37°C); 0.41 s-1 for S-adenosyl-L-methionine (wild type enzyme, at pH 8.0 and 37°C); 0.51 s-1 for luteolin (wild type enzyme, at pH 8.0 and 37°C)
kcat/KM: 11.44 mM-1 s-1 for S-adenosyl-L-methionine (wild type enzyme, at pH 8.0 and 37°C); 11.68 mM-1 s-1 for S-adenosyl-L-methionine (mutant enzyme L34Q, at pH 8.0 and 37°C); 13.03 mM-1 s-1 for luteolin (mutant enzyme L34Q, at pH 8.0 and 37°C); 17.84 mM-1 s-1 for luteolin (mutant enzyme W284A, at pH 8.0 and 37°C); 18.58 mM-1 s-1 for luteolin (wild type enzyme, at pH 8.0 and 37°C); 19.22 mM-1 s-1 for S-adenosyl-L-methionine (mutant enzyme W284A, at pH 8.0 and 37°C)
Variants: A372C (inactive); A372K (inactive); A372L (inactive); A372Q (inactive); C316F (inactive); G330R (inactive); L34P (inactive); L34Q (the mutant shows 88% increased chrysoeriol biosynthesis activity and higher substrate affinity compared to the wild type enzyme); N373C (inactive); N373D (inactive); N373K (inactive); N373T (inactive); N373W (inactive); W284A (the mutant shows 75% increased chrysoeriol biosynthesis activity and higher expression level compared to the wild type enzyme); W284P (inactive)
Subunits: x * 41200, His-tagged enzyme, SDS-PAGE
Cloning: expressed in Escherichia coli BL21(DE3) cells
Purification: Ni-NTA agarose resin column chromatography
Names used: 3'-OMT; ROMT-9